Pathway figure: O-GlcNAcylation induces the DNA damage response and proliferation in stem cells
Paper: O-GlcNAc: Regulator of Signaling and Epigenetics Linked to X-linked Intellectual Disability. Daniel Konzman, et al. Front Genet. 2020;11:605263. PMC7719714, F2
Possible Homo sapiens genes, matched automatically to the figure's text: H2AX, OGT, ATR, ATM, OGA

Caption: O-GlcNAcylation induces the DNA damage response and proliferation in stem cells. High glucose and reactive oxygen species (ROS) cause damage to DNA such as double strand breaks. O-GlcNAcylation is required to respond to DNA damage, through its accumulation at damage sites and activation of the DNA damage response (DDR) pathway. Response to DNA damage also requires the incorporation of variant histone H2AX, which is phosphorylated and can also be O-GlcNAc modified. Elevated O-GlcNAc induces stem and progenitor cell proliferation and the DNA damage response through γH2AX and a phosphorylation cascade of effector kinases. One of the downstream kinases, CHK1/2, phosphorylates OGT, which stabilizes the enzyme. This autoregulatory loop helps further promote the DNA damage response and proliferation.
